Module: KDO2-lipid A biosynthesis, Raetz pathway, LpxL-LpxM type
KEGG module M00060
Class: Pathway modules > Glycan metabolism > Lipopolysaccharide metabolism

## Reaction steps
Step 1: UDP-N-acetyl-alpha-D-glucosamine => UDP-3-O-(3-hydroxytetradecanoyl)-N-acetylglucosamine. (3R)-3-Hydroxytetradecanoyl-[acyl-carrier protein] + UDP-N-acetyl-alpha-D-glucosamine <=> Acyl-carrier protein + UDP-3-O-(3-hydroxytetradecanoyl)-N-acetylglucosamine (R04567, EC 2.3.1.129); catalysed by UDP-N-acetylglucosamine acyltransferase (lpxA, K00677). Genes: Arabidopsis LpxA; E. coli lpxA.
Step 2: UDP-3-O-(3-hydroxytetradecanoyl)-N-acetylglucosamine => UDP-3-O-(3-hydroxytetradecanoyl)-D-glucosamine. UDP-3-O-(3-hydroxytetradecanoyl)-N-acetylglucosamine + H2O <=> UDP-3-O-(3-hydroxytetradecanoyl)-D-glucosamine + Acetate (R04587, EC 3.5.1.108); catalysed by UDP-3-O-[3-hydroxymyristoyl] N-acetylglucosamine deacetylase (lpxC, K02535). Genes: Arabidopsis LpxC1, LpxC3, LpxC4, LpxC5; E. coli lpxC.
Step 3: UDP-3-O-(3-hydroxytetradecanoyl)-D-glucosamine => UDP-2,3-bis(3-hydroxytetradecanoyl)glucosamine. UDP-3-O-(3-hydroxytetradecanoyl)-D-glucosamine + (3R)-3-Hydroxytetradecanoyl-[acyl-carrier protein] <=> UDP-2,3-bis(3-hydroxytetradecanoyl)glucosamine + Acyl-carrier protein (R04550, EC 2.3.1.191); catalysed by UDP-3-O-[3-hydroxymyristoyl] glucosamine N-acyltransferase (lpxD, K02536). Genes: Arabidopsis LpxD1, LpxD2; E. coli lpxD.
Step 4: UDP-2,3-bis(3-hydroxytetradecanoyl)glucosamine => Lipid X. UDP-2,3-bis(3-hydroxytetradecanoyl)glucosamine + H2O <=> UMP + Lipid X (R04549, EC 3.6.1.54); catalysed by UDP-2,3-diacylglucosamine hydrolase (lpxH, K03269), UDP-2,3-diacylglucosamine hydrolase (lpxI, K09949). Genes: E. coli lpxH.
Step 5: UDP-2,3-bis(3-hydroxytetradecanoyl)glucosamine + Lipid X => Lipid A disaccharide. UDP-2,3-bis(3-hydroxytetradecanoyl)glucosamine + Lipid X <=> UDP + Lipid A disaccharide (R04606, EC 2.4.1.182); catalysed by lipid-A-disaccharide synthase (lpxB, K00748). Genes: Arabidopsis LpxB; E. coli lpxB.
Step 6: Lipid A disaccharide => 2,3,2'3'-Tetrakis(3-hydroxytetradecanoyl)-D-glucosaminyl-1,6-beta-D-glucosamine 1,4'-bisphosphate. ATP + Lipid A disaccharide <=> ADP + 2,3,2'3'-Tetrakis(3-hydroxytetradecanoyl)-D-glucosaminyl-1,6-beta-D-glucosamine 1,4'-bisphosphate (R04657, EC 2.7.1.130); catalysed by tetraacyldisaccharide 4'-kinase (lpxK, K00912). Genes: Arabidopsis LpxK; E. coli lpxK.
Step 7: 2,3,2'3'-Tetrakis(3-hydroxytetradecanoyl)-D-glucosaminyl-1,6-beta-D-glucosamine 1,4'-bisphosphate => 3-Deoxy-D-manno-octulosonyl-lipid IV(A). 2,3,2'3'-Tetrakis(3-hydroxytetradecanoyl)-D-glucosaminyl-1,6-beta-D-glucosamine 1,4'-bisphosphate + CMP-3-deoxy-D-manno-octulosonate <=> 3-Deoxy-D-manno-octulosonyl-lipid IV(A) + CMP (R04658, EC 2.4.99.12); catalysed by 3-deoxy-D-manno-octulosonic-acid transferase (kdtA, waaA, K02527). Genes: Arabidopsis KDTA; E. coli waaA.
Step 8: 3-Deoxy-D-manno-octulosonyl-lipid IV(A) => KDO2-lipid IVA. 3-Deoxy-D-manno-octulosonyl-lipid IV(A) + CMP-3-deoxy-D-manno-octulosonate <=> KDO2-lipid IVA + CMP (R05074, EC 2.4.99.13); catalysed by 3-deoxy-D-manno-octulosonic-acid transferase (kdtA, waaA, K02527). Genes: Arabidopsis KDTA; E. coli waaA.
Step 9: KDO2-lipid IVA => Lauroyl-KDO2-lipid IV(A). Dodecanoyl-[acyl-carrier protein] + KDO2-lipid IVA <=> Lauroyl-KDO2-lipid IV(A) + Acyl-carrier protein (R05146, EC 2.3.1.241); catalysed by Kdo2-lipid IVA lauroyltransferase/acyltransferase (lpxL, htrB, K02517). Genes: E. coli lpxL.
Step 10: Lauroyl-KDO2-lipid IV(A) => KDO2-lipid A. Tetradecanoyl-[acp] + Lauroyl-KDO2-lipid IV(A) <=> KDO2-lipid A + Acyl-carrier protein (R05075, EC 2.3.1.243); catalysed by lauroyl-Kdo2-lipid IVA myristoyltransferase (lpxM, msbB, K02560). Genes: E. coli lpxM.

## Required orthologs, block by block
Step 1: UDP-N-acetylglucosamine acyltransferase (lpxA, K00677)
Step 2: UDP-3-O-[3-hydroxymyristoyl] N-acetylglucosamine deacetylase (lpxC, K02535)
Step 3: UDP-3-O-[3-hydroxymyristoyl] glucosamine N-acyltransferase (lpxD, K02536)
Step 4: UDP-2,3-diacylglucosamine hydrolase (lpxH, K03269) or UDP-2,3-diacylglucosamine hydrolase (lpxI, K09949)
Step 5: lipid-A-disaccharide synthase (lpxB, K00748)
Step 6: tetraacyldisaccharide 4'-kinase (lpxK, K00912)
Step 7: 3-deoxy-D-manno-octulosonic-acid transferase (kdtA, waaA, K02527)
Step 8: Kdo2-lipid IVA lauroyltransferase/acyltransferase (lpxL, htrB, K02517)
Step 9: lauroyl-Kdo2-lipid IVA myristoyltransferase (lpxM, msbB, K02560)

## Logical definition
K00677 K02535 K02536 (K03269,K09949) K00748 K00912 K02527 K02517 K02560

## Organisms with the complete set
* 892 genomes: Bacteria 892
* Including Escherichia coli K-12 MG1655

## Pathways
* Lipopolysaccharide biosynthesis (map00540)
* Metabolic pathways (map01100)
